MNXR154124: 7-Dehydrochenodeoxycholic acid transport via bicarbonate countertransport

Reaction: 7-Dehydrochenodeoxycholic acid [side 1] + hydrogencarbonate [side 2] = 7-Dehydrochenodeoxycholic acid [side 2] + hydrogencarbonate [side 1]
Mass and charge balanced. Transport between compartments.
Compounds:
- 7-Dehydrochenodeoxycholic acid (MNXM1092010; biggM:7dhcdchol)
- hydrogencarbonate (MNXM1094693; chebi:17544), CHO3, charge -1, SMILES [H]OC(=O)[O-]

The same reaction in each source database:
- BiGG 7DHCDCHOLt (7-Dehydrochenodeoxycholic acid transport via bicarbonate countertransport): Bicarbonate [extracellular] + 7-Dehydrochenodeoxycholic acid; 7oxo-3alpha-hydroxy-5beta-cholan-24-oic acid [cytosol] = Bicarbonate [cytosol] + 7-Dehydrochenodeoxycholic acid; 7oxo-3alpha-hydroxy-5beta-cholan-24-oic acid [extracellular]
